Organism: Escherichia coli (strain K12 / MC4100 / BW2952)

Sub-pathway: adenosylcobalamin from cob(II)yrinate a,c-diamide
Step 7 of 7: Adenosylcobinamide-GDP ribazoletransferase, gene cobS (BWG_1786), UniProt C4ZQQ5, EC 2.7.8.26
  alpha-ribazole + adenosylcob(III)inamide-GDP = adenosylcob(III)alamin + GMP + H(+) [RHEA:16049]
  alpha-ribazole 5'-phosphate + adenosylcob(III)inamide-GDP = adenosylcob(III)alamin 5'-phosphate + GMP + H(+) [RHEA:23560]
  Cofactors: Mg(2+)
  Location: Cell inner membrane; Multi-pass membrane protein
  Evidence for the pathway: by sequence model

Sub-pathway: precorrin-2 from uroporphyrinogen III
Step 1 of 1: Siroheme synthase, gene cysG (BWG_3060), UniProt C4ZUM4, EC 2.1.1.107, 1.3.1.76, 4.99.1.4
  uroporphyrinogen III + 2 S-adenosyl-L-methionine = precorrin-2 + 2 S-adenosyl-L-homocysteine + H(+) [RHEA:32459]
  precorrin-2 + NAD(+) = sirohydrochlorin + NADH + 2 H(+) [RHEA:15613]
  siroheme + 2 H(+) = sirohydrochlorin + Fe(2+) [RHEA:24360]
  Evidence for the pathway: by sequence model

Sub-pathway: sirohydrochlorin from precorrin-2
Step 1 of 1: Siroheme synthase, gene cysG (BWG_3060), UniProt C4ZUM4, EC 2.1.1.107, 1.3.1.76, 4.99.1.4
  uroporphyrinogen III + 2 S-adenosyl-L-methionine = precorrin-2 + 2 S-adenosyl-L-homocysteine + H(+) [RHEA:32459]
  precorrin-2 + NAD(+) = sirohydrochlorin + NADH + 2 H(+) [RHEA:15613]
  siroheme + 2 H(+) = sirohydrochlorin + Fe(2+) [RHEA:24360]
  Function: Multifunctional enzyme that catalyzes the SAM-dependent methylations of uroporphyrinogen III at position C-2 and C-7 to form precorrin-2 via precorrin-1. Then it catalyzes the NAD-dependent ring dehydrogenation of precorrin-2 to yield sirohydrochlorin. Finally, it catalyzes the ferrochelation of sirohydrochlorin to yield siroheme.
  Evidence for the pathway: by sequence model

Pathway: adenosylcobalamin biosynthesis (cofactor biosynthesis) in Escherichia coli (strain K12 / MC4100 / BW2952).
